MNXR159859: Very long O-antigen consisting of 100 repeat units group O:18 to lipopolysaccharide ligase

Reaction: Extracellular lipopolysaccharide group O:18 with a very long O antigen polysaccharide + undecaprenyl diphosphate = Periplasmic O antigen group O:18 polysaccharide with a very long chain length (100 repeat units) + Core oligosaccharide lipid A
Not balanced or not checked.
Compounds:
- Extracellular lipopolysaccharide group O:18 with a very long O antigen polysaccharide (MNXM1092092; biggM:LPS18_VL)
- undecaprenyl diphosphate (MNXM1364680; chebi:53042), C55H92O7P2, charge 0, SMILES CC(C)=CCCC(C)=CCCC(C)=CCCC(C)=CCCC(C)=CCCC(C)=CCCC(C)=CCCC(C)=CCCC(C)=CCCC(C)=CCCC(C)=CCOP(=O)(O)OP(=O)(O)O
- Periplasmic O antigen group O:18 polysaccharide with a very long chain length (100 repeat units) (MNXM1092300; biggM:OA18_VL)
- Core oligosaccharide lipid A (MNXM47647; biggM:colipa), C176H307N2O100P4, charge -7, SMILES CCCCCCCCCCCCCC(=O)OC(CCCCCCCCCCC)CC(=O)OC1C(NC(=O)CC(CCCCCCCCCCC)OC(=O)CCCCCCCCCCC)C(OCC2OC(OP(=O)([O-])O)C(NC(=O)CC(O)CCCCCCCCCCC)C(OC(=O)CC(O)CCCCCCCCCCC)C2O)OC(COC2(C(=O)[O-])CC(OC3(C(=O)[O-])CC(OC4(C(=O)[O-])CC(O)C(O)C(C(O)CO)O4)C(OC4OC(C)C(O)C(O)C4O)C(C(O)CO)O3)C(OC3OC(C(O)CO)C(OP(=O)([O-])O)C(OC4OC(C(O)COC5OC(C(O)CO)C(O)C(O)C5O)C(OP(=O)([O-])O)C(OC5OC(COC6OC(CO)C(O)C(O)C6O)C(O)C(OC6OC(CO)C(O)C(O)C6OC6OC(COC7OC(C(O)CO)C(O)C(O)C7O)C(O)C(O)C6O)C5O)C4O)C3O)C(C(O)CO)O2)C1OP(=O)([O-])O

The same reaction in each source database:
- BiGG OA18LVL (Very long O-antigen consisting of 100 repeat units group O:18 to lipopolysaccharide ligase): H+ + Undecaprenyl diphosphate + Extracellular lipopolysaccharide group O:18 with a very long O antigen polysaccharide = Core oligosaccharide lipid A + Periplasmic O antigen group O:18 polysaccharide with a very long chain length (100 repeat units)
